CAPN3 (Homo sapiens): relations recorded in Comparative Toxicogenomics Database
This database curates links between chemicals and genes. Its gene-to-gene pairs are inferred by rule, often only because both genes are linked to the same chemical, so the cited papers may not show a direct effect.

CAPN3 has its expression controlled by INS [PMID 28628672]; NOG [PMID 27188386].
CAPN3 is affected by 2,3,7,8-tetrachlorodibenzodioxine [PMID 22574217]; 3-isobutyl-1-methyl-7H-xanthine [PMID 28628672]; 4,4'-sulfonyldiphenol [PMID 28628672]; 5-aza-2'-deoxycytidine [PMID 17785578]; Aflatoxin B2 alpha [PMID 30157460]; CGP 52608 [PMID 28238834]; Resveratrol [PMID 23557933]; aflatoxin B1 [PMID 20106945, 27153756, 30157460]; all-trans-retinoic acid [PMID 33167477]; amiodarone [PMID 19774075]; benzo[a]pyrene [PMID 27901495, 32234424]; cannabidiol [PMID 27932991]; cyclosporin A [PMID 27989131]; dexamethasone [PMID 28628672]; dorsomorphin [PMID 27188386]; doxorubicin [PMID 29803840]; indometacin [PMID 28628672]; leflunomide [PMID 28988120]; pesticide [PMID 28396702]; pinostrobin [PMID 37777166]; propanal [PMID 26079696]; succimer [PMID 26378955]; sunitinib [PMID 31533062]; testosterone [PMID 33359661]; triclosan [PMID 30510588].
CAPN3 is affected by valproic acid [PMID 26272509, 27188386].
CAPN3 is in a complex with RORA.